Protein lipoylation via endogenous pathway in Chromohalobacter israelensis (strain ATCC BAA-138 / DSM 3043 / CIP 106854 / NCIMB 13768 / 1H11) (Chromohalobacter salexigens)

Class: Protein modification

Sub-pathway: protein N(6)-(lipoyl)lysine from octanoyl-[acyl-carrier-protein]
Step 1 of 2: Octanoyltransferase, gene lipB (Csal_1551), UniProt Q1QXA4, EC 2.3.1.181
  octanoyl-[ACP] + L-lysyl-[protein] = N(6)-octanoyl-L-lysyl-[protein] + holo-[ACP] + H(+) [RHEA:17665]
  Location: Cytoplasm
  Function: Catalyzes the transfer of endogenously produced octanoic acid from octanoyl-acyl-carrier-protein onto the lipoyl domains of lipoate-dependent enzymes. Lipoyl-ACP can also act as a substrate although octanoyl-ACP is likely to be the physiological substrate.
  Evidence for the pathway: by sequence model
